Regulon: CcpN regulon
Organism: Streptococcus sanguinis SK36
Source: RegPrecise 3
Regulator type: Transcription factor
Regulation mode: repressor
Size: 4 genes in 2 operons
Method: comparative genomics reconstruction; positions are relative to the first gene's start codon
Biological process: Gluconeogenesis
Regulator family: CcpN
Regulator locus tag: SSA_1054
Regulog: CcpN - Streptococcaceae

Regulated operons:
- yqfL-ccpN-fbp. Site: TTATAATGTGTTACAAAATGA at -124 (score 5.5). Genes: yqfL (SSA_1054): Predicted phosphotransferase; ccpN (SSA_1055): Gluconeogenesis transcriptional regulator CcpN, CcpN family; fbp (SSA_1056): Fructose-1,6-bisphosphatase, Bacillus type (EC 3.1.3.11).
- ppdK. Site: TCATTTTGTAACACATTATAA at -142 (score 5.5). Genes: ppdK (SSA_1053): Pyruvate phosphate dikinase (EC 2.7.9.1).
